Complex: Signal peptidase complex
Organism: Saccharomyces cerevisiae S288C
Complex Portal accession: CPX-1835
Also called: SPC

Catalyzes the cleavage of N-terminal signal sequences of proteins targeted to the endoplasmic reticulum. The complex cleaves the signal peptides of most secretory and many membrane proteins as soon as the lumenal domain of the translocating polypeptide is large enough to expose its cleavage site to the enzyme, during the translocation of the protein through the translocon pore into the endoplasmic reticulum.

Gene Ontology: serine-type endopeptidase activity (GO:0004252); endoplasmic reticulum membrane (GO:0005789); signal peptidase complex (GO:0005787); protein maturation (GO:0051604)

Components:
- SEC11 (Signal peptidase complex catalytic subunit SEC11, UniProt P15367)
- SPC1 (Signal peptidase complex subunit 1, UniProt P46965)
- SPC2 (Signal peptidase complex subunit 2, UniProt Q04969)
- SPC3 (Signal peptidase complex subunit 3, UniProt Q12133)

EC: 3.4.21.89
Evidence: physical interaction evidence used in manual assertion (ECO:0000353); intact:EBI-2614852
References: PMID 9148931